Pathway figure: Proposed models of NLRP3 inflammasome inhibition via AhR pathway
Paper: Does NLRP3 Inflammasome and Aryl Hydrocarbon Receptor Play an Interlinked Role in Bowel Inflammation and Colitis-Associated Colorectal Cancer?. Ivan Qi Han Ngui, et al. Molecules. 2020 May;25(10):2427. PMC7287590, Figure 4
Possible Homo sapiens genes, matched automatically to the figure's text: AHR, NLRP3, ARNT, IL1B
